superpathway of linalool biosynthesis

Organisms with evidence: Saccharomyces cerevisiae, Homo sapiens, Hevea brasiliensis, Penicillium aethiopicum, Arabidopsis thaliana, Methanothermobacter marburgensis str. Marburg, Mentha x piperita, Capsicum annuum, Artemisia annua, Escherichia coli str. K-12 substr. MG1655, Ips pini, Clarkia breweri, Aspergillus stellatus, Selaginella moellendorffii, Picea abies, Solanum lycopersicum, Mentha aquatica, Lavandula angustifolia, Zea mays
Source: MetaCyc

Identifier: PWY2OL-4
Pathway class: Linalool Biosynthesis
Sub-pathways: (3S)-linalool biosynthesis; linalool biosynthesis I; (3R)-linalool biosynthesis
Expected taxonomic range: Magnoliopsida; Fungi
Key reactions: (S)-linalool synthase; (S)-linalool synthase; (R)-linalool synthase

Reactions in order:
1. prenyl diphosphate + isopentenyl diphosphate => geranyl diphosphate + diphosphate (EC 2.5.1.1; GPPSYN-RXN)
   enzyme: dimethylallyltransferase [Saccharomyces cerevisiae], encoded by FPP1 (YJL167W); located in cytoplasm
   enzyme: dimethylallyltransferase [Homo sapiens], encoded by FDPS (P14324); cofactors: Mg2+
   enzyme: geranyl pyrophosphate synthase [Hevea brasiliensis], encoded by hbgg (Q94ID7)
   enzyme: geranyl diphosphate synthase [Penicillium aethiopicum], encoded by VrtD (D7PHZ5)
   enzyme: geranylpyrophosphate synthase [Arabidopsis thaliana], encoded by GPPS (At2g34630); located in chloroplast
   enzyme: dimethylallyltranstransferase [Methanothermobacter marburgensis], encoded by idsA (MTBMA_c05390); activated by Mn2+ (allosteric), Mg2+ (allosteric)
   enzyme: geranyl pyrophosphate synthase [Mentha x piperita], encoded by GPPS-lsu (Q9SBR3) + GPPS-ssu (Q9SBR4); inhibited by zoledronate (competitive), pamidronate, minodronate (competitive), alendronate, herbicide 14A, risedronate
   enzyme: geranyl diphosphate synthase, gene not recorded (protein GPPS.SSU + GPPS.LSU)
   enzyme: geranyl diphosphate synthase, gene not recorded (protein stellata-2,6,19-triene synthase); cofactors: Mg2+
   enzyme: geranyl pyrophosphate synthase [Capsicum annuum], encoded by GGPPS (P80042)
   enzyme: dimethylallyltransferase [Homo sapiens], encoded by GGPS1 (O95749)
   enzyme: dimethylallyltranstransferase [Artemisia annua], encoded by FPS1 (CTI12_AA043570)
   enzyme: dimethylallyltranstransferase [Arabidopsis thaliana], encoded by FPS1 (At5g47770)
   enzyme: geranyl diphosphate synthase [Escherichia coli], encoded by ispA (b0421); cofactors: Mg2+; inhibited by iodoacetamide; located in cytosol
   enzyme: geranyl diphosphate synthase [Ips pini], encoded by GPPS (Q58GE8)
   enzyme: geranyl diphosphate synthase [Clarkia breweri], encoded by GPPS.LSU, GPPS.SSU
   enzyme: geranyl diphosphate synthase [Aspergillus stellatus], encoded by Stl-SS
2. geranyl diphosphate + H2O => (3S)-linalool + diphosphate (EC 4.2.3.25; 4.2.3.25-RXN)
   enzyme: (S)-linalool synthase [Clarkia breweri], encoded by Lis (Q96376)
   enzyme: (+)-linalool synthase [Selaginella moellendorffii], encoded by MTPSL22 (SELMODRAFT_413294)
   enzyme: (3S)-linalool synthase [Picea abies], encoded by TPS-Lin (Q675L2)
3. geranyl diphosphate + H2O => (3R)-linalool + diphosphate (EC 4.2.3.26; 4.2.3.26-RXN)
   enzyme: linalool synthase, gene not recorded
   enzyme: (R)-linalool synthase [Solanum lycopersicum], encoded by MTS1 (Solyc01g105890); cofactors: Mg2+
   enzyme: (3R)-linalool synthase [Picea abies], encoded by TPS-Lin (Q675L2)
   enzyme: linalool synthase [Mentha aquatica], encoded by LinS (Q8H2B4); cofactors: Mg2+
   enzyme: (R)-linalool synthase [Lavandula angustifolia], encoded by LaLINS (Q2XSC5); cofactors: Mn2+
   enzyme: R-linalool synthase [Zea mays], encoded by TPS1 (GRMZM2G049538)
   enzyme: (R)-linalool synthase [Artemisia annua], encoded by QH1
   follows step 1

Genes (23): FPP1, FDPS, hbgg, VrtD, GPPS, idsA, GPPS-lsu, GPPS-ssu, GGPPS, GGPS1, FPS1, ispA, GPPS.LSU, GPPS.SSU, Stl-SS, Lis, MTPSL22, TPS-Lin, MTS1, LinS, LaLINS, TPS1, QH1
